Ortholog: cytochrome aa3-600 menaquinol oxidase subunit I
KEGG ortholog K02827
Symbol: qoxB
EC: 7.1.1.5

Reactions catalysed:
  2 Menaquinol + Oxygen + n H+ <=> 2 Menaquinone + 2 H2O + n H+ (R09492)

Pathways:
  Oxidative phosphorylation (map00190)
  Metabolic pathways (map01100)

Modules:
  Cytochrome aa3-600 menaquinol oxidase (M00416)

Functional classification:
  Enzymes > 7. Translocases > 7.1  Catalysing the translocation of protons > 7.1.1  Linked to oxidoreductase reactions > 7.1.1.5  menaquinol oxidase (H+-transporting)

Genes in model organisms:
  Bacillus subtilis subsp. subtilis 168: qoxB

Cross-references:
  COG: COG0843
  GO: 0016676
  TC: 3.D.4.1

References:
  Lemma E et al. Properties of the menaquinol oxidase (Qox) and of qox deletion mutants of Bacillus subtilis. Arch Microbiol 163:432-8 (1995) PMID:7575098
